ATP-induced cell death: a novel hypothesis for osteoporosis
ATP-induced cell death: a novel hypothesis for osteoporosis. Wei Wang, et al. Front Cell Dev Biol. 2023;11:1324213. PMC10755924, F4

Diagram of the crosstalk between ATP-induced cell death and autophagy components: P2 cell membrane receptor activation, p38 AMPK-mTOR/NF-kB signaling pathway, TNF factor, and intracellular ROS increase with an increase in extracellular oxygen (ATP).

Possible Homo sapiens genes, matched automatically to the figure's text: MPEG1, NFKB1, TNF, CRK, MAPK14, MAPK1, AIMP2, GRAP2, AHSA1, POLDIP2, MAPK11, MAPK12, MAPK13, ATP8A2
